# Digitoxin
Organism: Homo sapiens

Receptors in cell-cell communication lists:
- ATP1A1 (Sodium/potassium-transporting ATPase subunit alpha-1): listed by MetaLinksDB; metabolite inhibition; score 918